Fe(II):oxygen oxidoreductase
KEGG reaction R00078
Also called: Fe2+:oxygen oxidoreductase

## Equation
Oxygen + 4 Fe2+ + 4 H+ <=> 4 Fe3+ + 2 H2O

## Compounds
- H2O (C00001, H2O)
- Oxygen (C00007, O2)
- H+ (C00080, H)
- Fe2+ (C14818, Fe)
- Fe3+ (C14819, Fe)

## Substrate-product pairs
- Fe2+ / Fe3+ (RC02758)

## Pathways
- Porphyrin metabolism (map00860)

## Enzymes
- ferroxidase (EC 1.16.3.1)

## Orthologs
- ferritin heavy chain (FTH1, K00522): human FTH1, FTMT; Arabidopsis FER4, FER2, FER3, FER1
- bacterioferritin (bfr, K03594): E. coli bfr
- ceruloplasmin (CP, K13624): human CP
- ferritin light chain (FTL, K13625): human FTL
- hephaestin (HEPH, K14735): human HEPHL1, HEPH
- ferritin, mitochondrial (FTMT, K18495): human FTMT
- frataxin (FXN, K19054): human FXN; budding yeast YFH1; Arabidopsis FH
- bacterioferritin B (bfrB, K22336)
- multicopper oxidase (mmcO, K22552)

## Cross-references
- RHEA: 11151
